# Angiotensin-converting enzyme (ACE, UniProt P12821)

Organism: Homo sapiens
Cofactors: 2 Zinc (II) ion, 2 Chloride ion
EC: 3.2.1.-; 3.4.15.1

## Function
Converts angiotensin I to angiotensin II by release of the terminal His-Leu, this results in an increase of the vasoconstrictor activity of angiotensin. Also able to inactivate bradykinin, a potent vasodilator. Has also a glycosidase activity which releases GPI-anchored proteins from the membrane by cleaving the mannose linkage in the GPI moiety

## Reactions catalysed
Angiotensin I => Angiotensin II
Angiotensin (1-7) => Angiotensin (1-5)

## Regulation
Captopril inhibits (-) Angiotensin-converting enzyme
Benazeprilat inhibits (-) Angiotensin-converting enzyme